ModelSEED model template for microbial. Each reaction is followed by the functional roles that bring it into a model.

FAD + 3-S-methylthiopropionyl-CoA <=> FADH2 + methylthioacryloyl-CoA (rxn23010; gapfilling)
H2O + All-trans-Retinyl-Esters <=> H+ + Retinol + Long-Chain-Fatty-Acids (rxn23012; gapfilling)
H2O + All-trans-Retinyl-Esters <=> 13-cis-Retinol + Fatty-Acids (rxn23013; gapfilling)
NAD + 13-cis-Retinol <=> NADH + H+ + (2Z,4E,6E,8E)-3,7-dimethyl-9-(2,6,6-trimethylcyclohex-1-en-1-yl)nona-2,4,6,8-tetraenal (rxn23014; gapfilling)
11-cis-Retinal + IRBPs <=> Retinal-IRBPs (rxn23015; gapfilling)
NAD + CRPB-all-trans-Retinol <=> NADH + H+ + CRPB-all-trans-Retinal (rxn23017; gapfilling)
H2O + Adenosine 5'-phosphoramidate => NH3 + AMP (rxn23019; gapfilling)
H2O + NAD + CRPB-all-trans-Retinal <=> NADH + H+ + Tretin M + Cellular-Retinol-Binding-Proteins (rxn23020; gapfilling)
H2O + Arsenite + 2 Cytochromes-C-Oxidized <=> 3 H+ + Arsenate + 2 Cytochromes-C-Reduced (rxn23021; gapfilling)
2 H+ + Persulfurated-L-cysteine-desulfurases + Sulfur-Acceptors <=> L-Cysteine-Desulfurases + Sulfurated-Sulfur-Acceptors (rxn23022; gapfilling)
H+ + L-Cysteine + Sulfur-Acceptors <=> L-Alanine + Sulfurated-Sulfur-Acceptors (rxn23023; gapfilling)
NH3 + ribose-5-phosphate + Glyceraldehyde3-phosphate => 4 H2O + Phosphate + Pyridoxal phosphate + H+ (rxn23024; gapfilling)
H+ + 4-Hydroxybutyryl-CoA + NADH-P-OR-NOP <=> CoA + 4-hydroxybutanal + NAD-P-OR-NOP (rxn23026; gapfilling)
H+ + 4-hydroxybutanal + NADH-P-OR-NOP <=> 1,4 butylene glycol + NAD-P-OR-NOP (rxn23029; gapfilling)
NADPH + O2 + ent-kauran-17-oate => H2O + NADP + H+ + ent-kaur-19-al-17-oate (rxn23032; gapfilling)
NADPH + O2 + ent-kaur-19-al-17-oate => H2O + NADP + ent-kauran-17,19-dioate (rxn23033; gapfilling)
NADPH + O2 + H+ + ent-Kaurene => H2O + NADP + ent-kauran-17-oate (rxn23034; gapfilling)
NADPH + O2 + ent-kaur-15-en-17-oate => H2O + NADP + H+ + ent-kaur-15-en-19-al-17-oate (rxn23035; gapfilling)
NADPH + O2 + ent-kaur-15-en-19-al-17-oate => H2O + NADP + ent-kaur-15-en-17,19-dioate (rxn23036; gapfilling)
NADPH + O2 + 4-(5,5-dimethylcyclohex-1-en-1-yl)cyclohex-1-ene-1-carbaldehyde => H2O + NADP + 4-(5,5-dimethylcyclohex-1-en-1-yl)-cyclohex-1-ene-1-carboxylic acid (rxn23038; gapfilling)
4-(5,5-dimethylcyclohex-1-en-1-yl)-cyclohex-1-ene-1-carboxylic acid => (4S)-4-(5,5-dimethylcyclohex-1-en-1-yl)-4-hydroxycyclohex-1-ene-1-carboxylic acid (rxn23039; gapfilling)
4-(5,5-dimethylcyclohex-1-en-1-yl)-cyclohex-1-ene-1-carboxylic acid => -4-(6-hydroxy-5,5-dimethylcyclohex-1-en-1-yl)cyclohex-1-ene-1-carboxylic acid (rxn23040; gapfilling)
Acceptor + 4-(5,5-dimethylcyclohex-1-en-1-yl)-cyclohex-1-ene-1-carboxylic acid <=> 4-(5,5-dimethylcyclohex-1-en-1-yl)cyclohexa-1,3-diene-1-carboxylic acid + Donor-H2 (rxn23041; gapfilling)
2 H+ + 4-Amino-2-methyl-5-diphosphomethylpyrimidine + 2-[(2R,5Z)-2-Carboxy-4-methylthiazol-5(2H)-ylidene]ethyl phosphate => CO2 + PPi + Thiamine phosphate (rxn23043; gapfilling)
H2O + 2 O2 + RH <=> H+ + 2 O2- + Alcohols (rxn23046; gapfilling)
H+ + Adenylated-ThiS-Proteins + Persulfurated-L-cysteine-desulfurases <=> AMP + L-Cysteine-Desulfurases + Thiocarboxyadenylated-ThiS-Proteins (rxn23050; gapfilling)
H2O + Chitobiose <=> 2 N-Acetyl-D-glucosamine (rxn23055; gapfilling)
H2O + chitotriose <=> N-Acetyl-D-glucosamine + Chitobiose (rxn23056; gapfilling)
Phosphate + Chitobiose <=> N-Acetyl-D-glucosamine + N-Acetyl-alpha-D-glucosamine 1-phosphate (rxn23058; gapfilling)
H2O + 2-(acetylamino)-4-O-(2-amino-2-deoxy-beta-D-glucopyranosyl)-2-deoxy-beta-D-glucopyranose <=> Acetate + 2-amino-4-O-(2-amino-2-deoxy-beta-D-glucopyranosyl)-2-deoxy-beta-D-glucopyranose (rxn23059; gapfilling)
1-butenesulfenate <=> (Z)-butanethiol-S-oxide (rxn23063; gapfilling)
Ethanol + Fatty-Acyl-CoA <=> CoA + Fatty-acid-ethyl-esters (rxn23066; gapfilling)
H2O + Nitrous oxide + 2 Oxidized-Pseudoazurins <=> 2 H+ + 2 NO + Reduced-Pseudoazurins (rxn23072; gapfilling)
H2O + DMAPP => PPi + methylbutenol (rxn23076; gapfilling)
O2 + 2-Oxoglutarate + 1-deoxypentalenate => CO2 + Succinate + 11beta-hydroxy-1-deoxypentalenate (rxn23079; gapfilling)
NADPH + O2 + Pentalen-13-al => H2O + NADP + 1-deoxypentalenate (rxn23080; gapfilling)
NADPH + O2 + H+ + pentalenolactone F => 2 H2O + NADP + PA 132 (rxn23081; gapfilling)
NADPH + O2 + H+ + 1-deoxy-11-oxopentalenate => H2O + NADP + pentalenolactone D (rxn23082; gapfilling)
O2 + 2-Oxoglutarate + pentalenolactone E => CO2 + Succinate + pentalenolactone F (rxn23083; gapfilling)
NADPH + O2 + H+ + [4-(5,5-dimethylcyclohex-1-en-1-yl)-cyclohex-1-en-1-yl] methanol => 2 H2O + NADP + 4-(5,5-dimethylcyclohex-1-en-1-yl)cyclohex-1-ene-1-carbaldehyde (rxn23085; gapfilling)
NAD + 11beta-hydroxy-1-deoxypentalenate <=> NADH + H+ + 1-deoxy-11-oxopentalenate (rxn23086; gapfilling)
H2O2 + 2 Linoleate => 2 H+ + 9,10-epoxy-12-cis-octadecenoate + 12,13-epoxy-9-cis-octadecenoate (rxn23087; gapfilling)
O2 + 2-Oxoglutarate + pentalenolactone D => H2O + CO2 + Succinate + pentalenolactone E (rxn23088; gapfilling)
NADPH + O2 + H+ + 1-deoxy-11-oxopentalenate => H2O + NADP + neopentalenolactone D (rxn23089; gapfilling)
O2 + 2-Oxoglutarate + neopentalenolactone D => H2O + CO2 + Succinate + neopentalenolactone E (rxn23090; gapfilling)
O2 + 2-Oxoglutarate + neopentalenolactone E => CO2 + Succinate + neopentalenolactone F (rxn23091; gapfilling)
neopentalenolactone F <=> neopentalenoketolactone (rxn23092; gapfilling)
Ornithine => L-N-delta-acetylornithine (rxn23093; gapfilling)
H2O + NAD + (2E)-Octenoyl-CoA <=> NADH + H+ + 3-Oxooctanoyl-CoA (rxn23095; gapfilling)
(S)-pyrethrolone => 12-OPDA (rxn23097; gapfilling)
H2O + chitotriose <=> Acetate + N,N''-diacetylchitotriose (rxn23099; gapfilling)
NADP + Enoxolone <=> NADPH + H+ + 3-Oxoglycyrrhetinate (rxn23104; gapfilling)
NADP + Lithocholate <=> NADPH + H+ + 3-Oxo-5beta-cholanate (rxn23106; gapfilling)
Cholestenone + Acceptor <=> cholest-dien-3-one + Donor-H2 (rxn23107; gapfilling)
NAD + Cholesterol <=> NADH + H+ + cholest-5-en-3-one (rxn23108; gapfilling)
cholest-5-en-3-one <=> Cholestenone (rxn23109; gapfilling)
Malonyl-CoA + 2-naphthol glucoside => CoA + 2-naphthol 6'-O-malonylglucoside (rxn23110; gapfilling)
2-Naphthol + UDP-GLUCOSE <=> UDP + H+ + 2-naphthol glucoside (rxn23111; gapfilling)
Malonyl-CoA + 1-naphthol glucoside => CoA + 1-naphthol 6'-O-malonylglucoside (rxn23113; gapfilling)
1-Naphthol + UDP-GLUCOSE <=> UDP + H+ + 1-naphthol glucoside (rxn23114; gapfilling)
NADH + O2 + H+ + Cholesterol => H2O + NAD + 26-Hydroxycholesterol (rxn23117; gapfilling)
ATP + CoA + 3-oxocholest-4-en-26-oate => PPi + AMP + 3-oxocholest-4-en-26-oyl-CoA (rxn23118; gapfilling)
Acceptor + 3-oxocholest-4-en-26-oyl-CoA <=> 3-oxocholest-4,24-dien-26-oyl-CoA + Donor-H2 (rxn23119; gapfilling)
CoA + 3,24-dioxocholest-4-en-26-oyl-CoA <=> Propionyl-CoA + 3-oxochol-4-en-24-oyl-CoA (rxn23122; gapfilling)
Acceptor + 3-oxochol-4-en-24-oyl-CoA <=> 3-oxochol-4,22-dien-24-oyl-CoA + Donor-H2 (rxn23123; gapfilling)
CoA + 3,22-dioxochol-4-en-24-oyl-CoA <=> Acetyl-CoA + 3-one-23,24-bisnorchol-4-en-22-yl-CoA (rxn23126; gapfilling)
Androstenedione + Acceptor <=> Androsta-1,4-diene-3,17-dione + Donor-H2 (rxn23127; gapfilling)
O-Acetyl-L-serine + Selenide <=> Acetate + Selenocysteine (rxn23132; gapfilling)
O-Phospho-L-homoserine + Selenocysteine <=> Phosphate + Selenocystathionine (rxn23134; gapfilling)
5-Methyltetrahydropteroyltri-L-glutamate + Selenohomocysteine <=> Selenomethionine + tetrahydropteroyl tri-L-glutamate (rxn23136; gapfilling)
H+ + Se-Methylselenomethionine => CO2 + DMSeP-amine (rxn23137; gapfilling)
H2O + O2 + DMSeP-amine => NH3 + H2O2 + 3-dimethylselenopropionaldehyde (rxn23138; gapfilling)
3-dimethylselenopropionaldehyde => DMSeP (rxn23139; gapfilling)
NADH + O2 + H+ + Androstenedione => H2O + NAD + 9alpha-hydroxy-4-androstene-3,17-dione (rxn23140; gapfilling)
NADH + O2 + H+ + 3-one-23,24-bisnorchol-4-en-22-yl-CoA => H2O + NAD + 9alpha-hydroxy-3-oxo-23,24-bisnorchol-4-en-22-CoA (rxn23141; gapfilling)
NADH + O2 + H+ + 1,4-BNC-CoA => H2O + NAD + 9alpha-hydroxy-1,4-BNC-CoA (rxn23142; gapfilling)
Acceptor + 3-one-23,24-bisnorchol-4-en-22-yl-CoA <=> 1,4-BNC-CoA + Donor-H2 (rxn23144; gapfilling)
Acceptor + 3-one-23,24-bisnorchol-4-en-22-yl-CoA <=> 3-oxo-23,24-bisnorchol-4,17(20)-dien-22-oyl-CoA + Donor-H2 (rxn23146; gapfilling)
H2O + 3-[(3aS,4S,5R,7aS)-5-hydroxy-7a-methyl-1-oxo-octahydro-1H-inden-4-yl]-3-oxopropanoyl-CoA => Acetyl-CoA + H+ + 3-[(3aS,4S,5R,7aS)-5-hydroxy-7a-methyl-1-oxo-octahydro-1H-indene-4-carboxylate (rxn23154; gapfilling)
(6S)-6-beta-Hydroxy-1,4,5,6-tetrahydronicotinamide-adenine dinucleotide => H2O + NADH (rxn23156; gapfilling)
O2 + Arachidonate + Donor-H2 <=> 2 H2O + Eicosapentaenoic acid + Acceptor (rxn23158; gapfilling)
O2 + Linoleate => (9R,10E,12Z)-9-hydroperoxy-10,12-octadecadienoate (rxn23160; gapfilling)
DMSeP <=> H+ + Acrylate + Dimethyl selenide (rxn23161; gapfilling)
O2 + Linoleate + Donor-H2 <=> 2 H2O + Linolenate + Acceptor (rxn23165; gapfilling)
2-Oxoglutarate + dTDP-3-amino-3,4,6-trideoxy-alpha-D-glucopyranose <=> L-Glutamate + dTDP-3-oxo-3,4,6-trideoxy-alpha-D-glucopyranose (rxn23168; gapfilling)
O2 + Oleate + Donor-H2 <=> 2 H2O + Linoleate + Acceptor (rxn23171; gapfilling)
Malonyl-CoA + Malonyl-acyl-carrierprotein- + a gamma linolenoyl [acp] <=> CO2 + ACP + 3-oxo-dihomo gamma linolenoyl-[acp] (rxn23172; gapfilling)
O2 + Cholesterol => H2O2 + cholest-5-en-3-one (rxn23174; gapfilling)
O2 + Arachidonate + Donor-H2 <=> 2 H2O + Adrenic acid + Acceptor (rxn23175; gapfilling)
ATP + CoA + 3,24-dioxo-cholest-4-en-26-oate => PPi + AMP + 3,24-dioxocholest-4-en-26-oyl-CoA (rxn23176; gapfilling)
H2O + 3-oxo-24-(isopropanoyl)-cholest-4,24-dien-26-oyl-CoA => Propionyl-CoA + 3,24-dioxo-cholest-4-en-26-oate (rxn23177; gapfilling)
ATP + H2CO3 + 3-oxo-24-ethyl-cholest-4,24-dien-26-oyl-CoA => ADP + Phosphate + H+ + 3-oxo-24-(isopropanoyl)-cholest-4,24-dien-26-oyl-CoA (rxn23178; gapfilling)
Acceptor + 3-oxo-24-ethyl-cholest-4-en-26-oyl-CoA <=> 3-oxo-24-ethyl-cholest-4,24-dien-26-oyl-CoA + Donor-H2 (rxn23179; gapfilling)
ATP + CoA + 3-oxo-24-ethyl-cholest-4-en-26-oate <=> PPi + AMP + 3-oxo-24-ethyl-cholest-4-en-26-oyl-CoA (rxn23180; gapfilling)
H2O + NAD + 3-oxo-24-ethyl-26-al-cholest-4-ene <=> NADH + 2 H+ + 3-oxo-24-ethyl-cholest-4-en-26-oate (rxn23181; gapfilling)
NAD + 3-oxo-24-ethyl-26-hydroxy-cholest-4-ene <=> NADH + H+ + 3-oxo-24-ethyl-26-al-cholest-4-ene (rxn23182; gapfilling)
NADH + O2 + H+ + 3-oxo-24-ethyl-cholest-4-ene => H2O + NAD + 3-oxo-24-ethyl-26-hydroxy-cholest-4-ene (rxn23183; gapfilling)
5 H+ + Malonyl-CoA + Linolenate <=> H2O + CoA + CO2 + ETA (rxn23186; gapfilling)
O2 + ETA + Donor-H2 <=> 2 H2O + Acceptor + eicosatetraenoate (rxn23187; gapfilling)
S-Adenosyl-L-methionine + (2R)-4-hydroxy-3-oxo-3,4-dihydro-2H-1,4-benzoxazin-2-yl beta-D-glucopyranoside <=> S-Adenosyl-homocysteine + H+ + 4-O-met-DIBOA-Glc (rxn23188; gapfilling)
O2 + Docosapentaenoic acid + Donor-H2 <=> 2 H2O + H+ + Docosahexaenoic acid + Acceptor (rxn23189; gapfilling)
Phosphoenolpyruvate + CPD-13838 <=> Phosphate + CPD-13840 (rxn23190; gapfilling)
2-Oxoglutarate + dTDP-3-amino-3,6-dideoxy-alpha-D-glucopyranose <=> L-Glutamate + dTDP-3-oxo-6-deoxy-alpha-D-glucose (rxn23191; gapfilling)
2-Oxoglutarate + UDP-4-amino-4,6-dideoxy-alpha-D-N-acetyl-D-glucosamine <=> L-Glutamate + UDP-2-acetamido-2,6-dideoxy-alpha-D-xylo-4-hexulose (rxn23192; gapfilling)
H2O + m7G5-pppR-mRNAs <=> 2 H+ + 7-Methylguanosine 5'-diphosphate + mRNAs-with-5-monophosphate (rxn23193; gapfilling)
H2O + m7G5-pppR-mRNAs <=> 2 H+ + 7-Methylguanosine 5'-phosphate + mRNAs-with-5-diphosphate (rxn23194; gapfilling)
NADH + O2 + H+ + Cholestenone => H2O + NAD + 3-oxocholest-4-en-26-ol (rxn23197; gapfilling)
H2O + NAD + 3-oxocholest-4-en-26-al <=> NADH + 2 H+ + 3-oxocholest-4-en-26-oate (rxn23198; gapfilling)
NAD + 3-oxocholest-4-en-26-ol <=> NADH + H+ + 3-oxocholest-4-en-26-al (rxn23199; gapfilling)
S-Adenosyl-L-methionine + N-demethyllincomycin <=> S-Adenosyl-homocysteine + H+ + lincomycin A (rxn23201; gapfilling)
5-(L-Alanin-3-yl)-2-hydroxy-cis,cis-muconate 6-semialdehyde <=> H2O + H+ + (4Z)-4-[(2E)-3-carboxylato-3-hydroxyprop-2-en-1-ylidene]-3,4-dihydro-2H-pyrrole-2-carboxylate (rxn23203; gapfilling)
H+ + (4Z)-4-[(2E)-3-carboxylato-3-hydroxyprop-2-en-1-ylidene]-3,4-dihydro-2H-pyrrole-2-carboxylate <=> 4-(3-carboxy-3-oxo-propenyl)-2,3-dihydro-1H-pyrrole-2-carboxylate (rxn23204; gapfilling)
5-(L-Alanin-3-yl)-2-hydroxy-cis,cis-muconate 6-semialdehyde => H2O + H+ + muscaflavin (rxn23205; gapfilling)
1,2,3,6-tetradehydro-propylproline => 4-(3-carboxy-3-oxo-propenyl)-2,3-dihydro-1H-pyrrole-2-carboxylate (rxn23208; gapfilling)
NADPH + Glutathioselenol <=> NADP + GSH + Selenide (rxn23215; gapfilling)
Glutathioselenol <=> GSH + Selenium (rxn23216; gapfilling)
2,3-Dioxo-L-gulonate => 2-carboxy-L-xylonolactone (rxn23218; gapfilling)
H2O + 2-carboxy-L-xylonolactone => H+ + 2-carboxy-L-threo-pentonate (rxn23219; gapfilling)
2,3-cyclic oxalyl theronolactone <=> 3,4-cyclic oxalyl theronolactone (rxn23220; gapfilling)
H2O + 3,4-cyclic oxalyl theronolactone => H+ + 4-O-oxalyl-L-threonate (rxn23221; gapfilling)
H2O + 4-O-oxalyl-L-threonate <=> H+ + Oxalate + Threonate (rxn23222; gapfilling)
Threonate => Tartrate (rxn23224; gapfilling)
L-Ascorbate + 2 Cytochromes-C-Oxidized => H+ + Dehydroascorbate + 2 Cytochromes-C-Reduced (rxn23225; gapfilling)
5-Dehydro-4-deoxy-D-glucuronate <=> 5-keto-4-deoxyuronate (rxn23226; gapfilling)
H2O + L-Glutamate + 2 Oxidized-ferredoxins => NH3 + 2-Oxoglutarate + 2 H+ + 2 Reduced-ferredoxins (rxn23227; gapfilling)
H2O + Lupanine + 2 Cytochromes-C-Oxidized <=> 2 H+ + 17-Hydroxylupanine + 2 Cytochromes-C-Reduced (rxn23228; gapfilling)
S-Adenosyl-L-methionine + N-methyl-terminal-XPK <=> S-Adenosyl-homocysteine + H+ + NN-dimethyl-terminal-XPK (rxn23230; gapfilling)
NADPH + O2 + H+ + (CH3)2NH => H2O + NADP + Formaldehyde + Methanamine (rxn23235; gapfilling)
H2O + N5-Methyl-L-glutamine => NH3 + N-Methyl-L-glutamate (rxn23236; gapfilling)
H2O + CO <=> CO2 + H+ + H2 (rxn23238; gapfilling)
tetrahydrosarcinapterin + Methylated-corrinoid-Fe-S-Proteins <=> 5-Methyl-H4SPT + Corrinoid-Fe-S-proteins (rxn23239; gapfilling)
2-Oxoglutarate + H+ + Aminated-Amine-Donors <=> L-Glutamate + Deaminated-Amine-Donors (rxn23242; gapfilling)
6 NADPH + Acetyl-CoA + 12 H+ + 6 D-methylmalonyl-CoA <=> H2O + 6 NADP + 7 CoA + 6 CO2 + 8,8a-Deoxyoleandolide (rxn23244; gapfilling)
UDP-glucose + Romicil <=> UDP + H+ + glucosyl-oleandomycin (rxn23249; gapfilling)
H2O + glucosyl-oleandomycin => beta-D-Glucose + Romicil (rxn23250; gapfilling)
dTDP-4-oxo-2,6-dideoxy-alpha-D-glucose <=> dTDP-4-dehydro-2,6-dideoxy-beta-L-galactose (rxn23253; gapfilling)
NADP + dTDP-L-olivose <=> NADPH + H+ + dTDP-4-dehydro-2,6-dideoxy-beta-L-galactose (rxn23254; gapfilling)
S-Adenosyl-L-methionine + dTDP-4-oxo-2,6-dideoxy-alpha-D-glucose => S-Adenosyl-homocysteine + H+ + dTDP-(2R,4S,6S)-4,6-dihydroxy-2,4-dimethyloxan-3-one (rxn23256; gapfilling)
dTDP-(2R,4R,6S)-4,6-dihydroxy-2,4-dimethyloxan-3-one <=> dTDP-(2S,4R,6S)-4,6-dihydroxy-2,4-dimethyloxan-3-one (rxn23265; gapfilling)
dTDP 1-ester with (6R)-5,6-dihydro-4-hydroxy-6-methyl-5-oxo-2H-pyran <=> dTDP-3,4-dioxo-2,6-dideoxy-D-glucose (rxn23266; gapfilling)
Glutaryl-CoA + Acceptor <=> Glutaconyl-1-CoA + Donor-H2 (rxn23274; gapfilling)
CTP + 1,2-Diacyl-sn-glycerol <=> H+ + CDP + L-PHOSPHATIDATE (rxn23276; gapfilling)
H+ + 3-oxo-dihomo gamma linolenoyl-[acp] + NADH-P-OR-NOP <=> 3-hydroxy-dihomo gamma linolenoyl [acp] + NAD-P-OR-NOP (rxn23280; gapfilling)
3-hydroxy-dihomo gamma linolenoyl [acp] <=> H2O + dihomo gamma linolenoyl-2-enoyl [acp] (rxn23281; gapfilling)
NADH + H+ + dihomo gamma linolenoyl-2-enoyl [acp] <=> NAD + a dihomo gamma linolenoyl [acp] (rxn23282; gapfilling)
H2O + a dihomo gamma linolenoyl [acp] <=> H+ + 8,11,14-Icosatrienoate + ACP (rxn23283; gapfilling)
gamma-Linolenoyl-CoA + ACP <=> CoA + a gamma linolenoyl [acp] (rxn23284; gapfilling)
ATP + CoA + Eicosapentaenoic acid => PPi + AMP + eicosapentaenoyl CoA (rxn23286; gapfilling)
H+ + N,N-dihydroxyhexahomomethioniate => H2O + CO2 + 9-Methylthiononanaldoxime (rxn23294; gapfilling)
ACP + alpha-Linolenoyl-CoA <=> CoA + a linolenoyl [acp] (rxn23295; gapfilling)
Malonyl-acyl-carrierprotein- + a linolenoyl [acp] <=> CO2 + ACP + 3-oxo-eicosatrienoyl [acp] (rxn23296; gapfilling)
H+ + 3-oxo-eicosatrienoyl [acp] + NADH-P-OR-NOP <=> 3-hydroxy-eicosatrienoyl [acp] + NAD-P-OR-NOP (rxn23297; gapfilling)
NADH + H+ + eicosatrienoyl-2-enoyl [acp] <=> NAD + EICOSATRIENOYL-ACP (rxn23300; gapfilling)
H2O + EICOSATRIENOYL-ACP <=> H+ + ACP + ETA (rxn23301; gapfilling)
3-hydroxy-eicosatrienoyl [acp] <=> H2O + eicosatrienoyl-2-enoyl [acp] (rxn23304; gapfilling)
ACP + eicosapentaenoyl CoA <=> CoA + EICOSAPENTAENOYL-ACP (rxn23308; gapfilling)
Malonyl-acyl-carrierprotein- + EICOSAPENTAENOYL-ACP <=> CO2 + ACP + 3-OXO-EICOSAPENTAENOYL-ACP (rxn23309; gapfilling)
NADPH + H+ + 3-OXO-EICOSAPENTAENOYL-ACP <=> NADP + 3-HYDROXY-DOCOSAPENTAENOYL-ACP (rxn23310; gapfilling)
3-HYDROXY-DOCOSAPENTAENOYL-ACP <=> H2O + DOCOSAPENTAENOYL-2-ENOYL-ACP (rxn23311; gapfilling)
NADH + H+ + DOCOSAPENTAENOYL-2-ENOYL-ACP <=> NAD + DOCOSAPENTAENOYL-ACP (rxn23314; gapfilling)
H2O + DOCOSAPENTAENOYL-ACP <=> ACP + Docosapentaenoic acid (rxn23315; gapfilling)
H2O + Lipoyl-Protein-N6-lipoyllysine <=> (R)-Lipoic acid + Lipoyl-Protein (rxn23330; gapfilling)
Lipoyl-Protein + PROTEIN-LIPOYLLYSINE <=> Gcv-H + Lipoyl-Protein-N6-lipoyllysine (rxn23331; gapfilling)
Lipoyl-Protein + Octanoylated-Gcv-H <=> Gcv-H + Octanoylated-domains (rxn23335; gapfilling)
Octanoyl-ACP + Gcv-H <=> H+ + ACP + Octanoylated-Gcv-H (rxn23336; gapfilling)
H+ + 5-keto-4-deoxyuronate + NADH-P-OR-NOP <=> 2-keto-3-deoxygluconate + NAD-P-OR-NOP (rxn23338; gapfilling)
H2O + 2 ATP + Citrate + N6-Acetyl-N6-hydroxylysine => 2 ADP + 2 Phosphate + 2 H+ + N1-citryl-N6-acetyl-N6-hydroxy-L-lysine (rxn23346; gapfilling)
H2O + 2 ATP + N6-Acetyl-N6-hydroxylysine + N1-citryl-N6-acetyl-N6-hydroxy-L-lysine => 2 ADP + 2 Phosphate + 2 H+ + Aerobactin (rxn23347; gapfilling)
NADPH + H+ + Niacin <=> NADP + 3,6-Dihydronicotinic acid (rxn23348; gapfilling)
2 H+ + 3,6-Dihydronicotinic acid <=> CO2 + 1,2-dihydropyrimidine (rxn23349; gapfilling)
1-Methylpyrrolinium + 1,2-dihydropyrimidine <=> 3,6-dihydroxynicotine (rxn23350; gapfilling)
NADP + 3,6-dihydroxynicotine <=> NADPH + 3 H+ + Nicotine (rxn23351; gapfilling)
2 2,3,6-Trihydroxypyridine => 5 H+ + Blue pigment (rxn23356; gapfilling)
H2O + 2,3,6-Trihydroxypyridine => H+ + 2-Oxoglutaramate (rxn23360; gapfilling)
H2O + 2-Oxoglutaramate => NH3 + 2-Oxoglutarate (rxn23361; gapfilling)
L-Lysine + L-Arginine <=> Ornithine + Homoarginine (rxn23362; gapfilling)
Nicotine + Acceptor <=> N-methylmyosmine + Donor-H2 (rxn23364; gapfilling)
ATP + L-Lysine + (2R,3R)-3-methylornithine => ADP + Phosphate + H+ + (2R,3R)-3-methylornithinyl-N6-lysine (rxn23366; gapfilling)
NADH + O2 + 3 H+ + 6-Hydroxy-3-succinoylpyridine => H2O + NAD + 4-Oxobutanoate + 2,5-Dihydroxypyridine (rxn23367; gapfilling)
H2O + 3-Succinoylpyridine + Acceptor <=> 6-Hydroxy-3-succinoylpyridine + Donor-H2 (rxn23368; gapfilling)
ATP + L-Lysine + D-Ornithine => ADP + Phosphate + H+ + D-ornithyl-Nepsilon-L-lysine (rxn23369; gapfilling)
Acceptor + (2R,3R)-3-methylornithinyl-N6-lysine <=> NH3 + (2R,3R)-3-methylglutamyl-5-semialdehyde-N6-lysine + Donor-H2 (rxn23370; gapfilling)
H2O + NADP + 4-Oxo-1-(3-pyridyl)-1-butanone <=> NADPH + 2 H+ + 3-Succinoylpyridine (rxn23374; gapfilling)
S-(5-Hydroxy-2-furoyl)-CoA => 5-oxo-2-furoyl-CoA (rxn23380; gapfilling)
H2O + 2 H+ + 5-oxo-2-furoyl-CoA <=> 2-Hydroxyglutaryl-CoA (rxn23381; gapfilling)
2-Hydroxyglutaryl-CoA => 2 H+ + 2-oxoglutaryl-CoA (rxn23382; gapfilling)
CTP + H+ + D-Xylulose5-phosphate <=> PPi + CDP-D-xylulose (rxn23390; gapfilling)
H+ + CDP-D-xylulose + NADH-P-OR-NOP <=> CDP-D-arabinitol + NAD-P-OR-NOP (rxn23391; gapfilling)
Glycerol-3-phosphate + ACYL-COA <=> CoA + 2-Acyl-sn-glycerol-3-phosphates (rxn23394; gapfilling)
Theophylline => 1,3-dimethylurate (rxn23395; gapfilling)
3-Methylxanthine => 3-methylurate (rxn23396; gapfilling)
1-Methylxanthine => 1-Methyluric acid (rxn23397; gapfilling)
D-glucose-6-phosphate => Phosphate + 2-Deoxyinosose (rxn23398; gapfilling)
NADPH + O2 + H+ + 1,8-Cineol <=> H2O + NADP + 2-exo-hydroxy-1,8-cineole (rxn23407; gapfilling)
H2O + 2-amino-5-carboxymuconate-6-semialdehyde <=> NH3 + 2-hydroxy-5-carboxymuconate-6-semialdehyde (rxn23409; gapfilling)
NADPH + O2 + H+ + 1,8-Cineol <=> H2O + NADP + 2-endo-hydroxy-1,8-cineole (rxn23410; gapfilling)
H2O + (2R)-4-hydroxy-3-oxo-3,4-dihydro-2H-1,4-benzoxazin-2-yl beta-D-glucopyranoside => beta-D-Glucose + DIBOA (rxn23411; gapfilling)
ATP + (6S)-6-beta-Hydroxy-1,4,5,6-tetrahydronicotinamide-adenine dinucleotide 2'-phosphate => NADPH + ADP + Phosphate + H+ (rxn23413; gapfilling)
ADP + (6S)-6-beta-Hydroxy-1,4,5,6-tetrahydronicotinamide-adenine dinucleotide 2'-phosphate => NADPH + Phosphate + AMP + H+ (rxn23414; gapfilling)
2-amino-5-carboxymuconate-6-semialdehyde => H2O + H+ + 2,5-pyridinedicarboxylate (rxn23416; gapfilling)
O2 + 1,2-benzenediol, 3-propyl- => H+ + (2Z,4Z)-2-hydroxy-6-oxonona-2,4-dienoic acid (rxn23426; gapfilling)
O2 + 3-Isopropylcatechol => H+ + 2-Hydroxy-6-oxo-7-methylocta-2,4-dienoate (rxn23427; gapfilling)
H2O + (2Z,4Z)-2-hydroxy-6-oxonona-2,4-dienoic acid => H+ + Butyrate + 2-keto-4-pentenoate (rxn23428; gapfilling)
2 1,2-Benzoquinone monoimine + Acceptor <=> Isophenoxazine + Donor-H2 (rxn23429; gapfilling)
H2O + O2 + S <=> H+ + Sulfite (rxn23430; gapfilling)
H+ + 2 Farnesyldiphosphate + NADH-P-OR-NOP <=> 2 PPi + Supraene + NAD-P-OR-NOP (rxn23431; gapfilling)
Paromamine + UDP-GLUCOSE <=> UDP + H+ + 6-O-Glc-paromamine (rxn23433; gapfilling)
Carbamoylphosphate + Tobramycin <=> Phosphate + Nebramycin factor 5' (rxn23437; gapfilling)
NADH + O2 + H+ + 2,2',3-Trihydroxybiphenyl => H2O + NAD + 2,2',3,3'-tetrahydroxybiphenyl (rxn23438; gapfilling)
O2 + 2,2',3,3'-tetrahydroxybiphenyl => H+ + 2-hydroxy-6-oxo-6-(2,3-dihydroxyphenyl)-hexa-2,4-dienoate (rxn23439; gapfilling)
H2O + 2-hydroxy-6-oxo-6-(2,3-dihydroxyphenyl)-hexa-2,4-dienoate => H+ + 2,3-Dihydroxybenzoate + 2-keto-4-pentenoate (rxn23440; gapfilling)
NADH + O2 + 2 H+ + 2,3-Dihydroxybenzoate => H2O + NAD + CO2 + Pyrogallol (rxn23441; gapfilling)
O2 + Pyrogallol => 2 H+ + 2-Hydroxymuconate (rxn23442; gapfilling)
NAD + 4-(Phosphonooxy)-L-threonine => NADH + CO2 + 3-Amino-2-oxopropyl phosphate (rxn23444; gapfilling)
O2 + L-Gulonolactone => H2O2 + L-Ascorbate + H+ (rxn23445; gapfilling)
H2O + N-Acetyl-4-O-acetylneuraminate => Acetate + H+ + Neu5Ac (rxn23446; gapfilling)
H2O + N-Acetyl-9-O-acetylneuraminate => Acetate + H+ + Neu5Ac (rxn23447; gapfilling)
L-Galactono-1,4-lactone + 4 Cytochromes-C-Oxidized => 4 H+ + Dehydroascorbate + 4 Cytochromes-C-Reduced (rxn23448; gapfilling)
2 O2 + 2 2-Oxoglutarate + Protein N6,N6-dimethyl-L-lysine <=> 2 CO2 + 2 Succinate + 2 Formaldehyde + Protein-L-lysine (rxn23450; gapfilling)
3 NADPH + 3 O2 + 2 H+ + ent-Kaurene => 4 H2O + 3 NADP + Kaurenic acid (rxn23455; gapfilling)
2 ATP + Ins(1,4,5)P3 => 2 ADP + 2 H+ + Inositol 1,3,4,5,6-pentakisphosphate (rxn23463; gapfilling)
H2O + N-(Aminomethyl)urea <=> NH3 + N-(Hydroxymethyl)urea (rxn23465; gapfilling)
H+ + PRPP + Paromamine => PPi + 5''-phosphoribosylparomamine (rxn23466; gapfilling)
H2O + 5''-phosphoribosylparomamine <=> Phosphate + Ribosylparomamine (rxn23467; gapfilling)
UDP-N-acetylglucosamine + Ribosylparomamine <=> UDP + H+ + 2'''-acetyl-6'''-hydroxyparomomycin (rxn23468; gapfilling)
H2O + 2'''-acetyl-6'''-hydroxyparomomycin <=> Acetate + H+ + 6'''-hydroxyparomomycin (rxn23470; gapfilling)
O2 + H+ + 6'''-hydroxyparomomycin => H2O2 + 6'''-oxoparomomycin (rxn23471; gapfilling)
2-Oxoglutarate + Neomycin F <=> L-Glutamate + 6'''-oxoparomomycin (rxn23472; gapfilling)
ATP + L-Glutamate + BtrI-Acyl-Carrier-Proteins <=> ADP + Phosphate + L-Glutamyl-BtrI-Acyl-Carrier-Prtoeins (rxn23473; gapfilling)
O2 + FMNH2 + 4-gamma-glutamylamino-butanoyl-BtrI <=> H2O + FMN + 2-H-4-G-glutamylamino-butanoyl-BtrI (rxn23476; gapfilling)
Vistamycin + 2-H-4-G-glutamylamino-butanoyl-BtrI <=> H+ + gamma-L-Glutamyl-butirosin B + BtrI-Acyl-Carrier-Proteins (rxn23477; gapfilling)
NADPH + O2 + H+ + Provitamin D3 => H2O + NADP + 3beta-hydroxycholest-5-en-7-one (rxn23478; gapfilling)
S-Adenosyl-L-methionine + NN-dimethyl-terminal-XPK <=> S-Adenosyl-homocysteine + H+ + NNN-trimethyl-terminal-XPK (rxn23480; gapfilling)
S-Adenosyl-L-methionine + N-methyl-terminal-PPK <=> S-Adenosyl-homocysteine + H+ + NN-dimethyl-terminal-PPK (rxn23484; gapfilling)
(R)-citramalyl-CoA <=> Pyruvate + Acetyl-CoA (rxn23485; gapfilling)
UDP-xylose + Paromamine <=> UDP + H+ + Gentamicin A2 (rxn23486; gapfilling)
O2 + S-Adenosyl-L-methionine + L-Glutamate + Gentamicin A2 => S-Adenosyl-homocysteine + 2-Oxoglutarate + H2O2 + H+ + Gentamicin A (rxn23487; gapfilling)
S-Adenosyl-L-methionine + Gentamicin A => S-Adenosyl-homocysteine + H+ + Gentamicin X2 (rxn23488; gapfilling)
S-Adenosyl-L-methionine + Gentamicin X2 => S-Adenosyl-homocysteine + H+ + G418 (rxn23489; gapfilling)
O2 + L-Glutamate + H+ + Gentamicin X2 => 2-Oxoglutarate + H2O2 + JI-20A (rxn23490; gapfilling)
JI-20A + 2 Donor-H2 <=> 2 H2O + Gentamicin C1a + 2 Acceptor (rxn23491; gapfilling)
O2 + L-Glutamate + H+ + G418 => 2-Oxoglutarate + H2O2 + JI-20B (rxn23492; gapfilling)
JI-20B + 2 Donor-H2 <=> 2 H2O + Gentamicin C2 + 2 Acceptor (rxn23493; gapfilling)
S-Adenosyl-L-methionine + Gentamicin C2 <=> S-Adenosyl-homocysteine + H+ + Gentamicin C1 (rxn23494; gapfilling)
Gentamicin C2 <=> gentamicin C2a (rxn23495; gapfilling)
H2O2 + H+ + Arachidic acid => 2 H2O + CO2 + 1-nonadecene (rxn23496; gapfilling)
H2O2 + H+ + Long-Chain-Fatty-Acids <=> 2 H2O + CO2 + Terminal-Olefins (rxn23497; gapfilling)
H2O2 + H+ + ocdca => 2 H2O + CO2 + 1-heptadecene (rxn23498; gapfilling)
H2O2 + H+ + Palmitate => 2 H2O + CO2 + 1-pentadecene (rxn23499; gapfilling)
H2O2 + H+ + Oleate => 2 H2O + CO2 + 1,8-heptadecadiene (rxn23500; gapfilling)
H2O2 + H+ + Linoleate => 2 H2O + CO2 + 1,8,11-heptadecatriene (rxn23501; gapfilling)
H2O2 + H+ + Linolenate => 2 H2O + CO2 + 1,8,11,14-heptadecatetraene (rxn23502; gapfilling)
H2O + 3-KETOACYL-COA <=> CoA + H+ + 3-Oxo acid (rxn23505; gapfilling)
H+ + 3-Oxo acid <=> CO2 + Methylketones (rxn23506; gapfilling)
H2O + hentriaconta-3,6,9,12,19,22,25,28-octaene-16-one-15-oyl-CoA => CoA + H+ + hentriaconta-3,6,9,12,19,22,25,28-octaene-16-one-15-oate (rxn23507; gapfilling)
H+ + hentriaconta-3,6,9,12,19,22,25,28-octaene-16-one-15-oate => CO2 + hentriaconta-3,6,9,12,19,22,25,28-octaene-16-one (rxn23508; gapfilling)
Acetyl-CoA + UDP-4-amino-4,6-dideoxy-alpha-D-N-acetyl-D-glucosamine => CoA + H+ + UDP-2,4-diacetamido-2,4,6-trideoxy-alpha-D-glucopyranose (rxn23511; gapfilling)
4 H+ + Malonyl-CoA + Palmitoyl-ACP <=> CoA + 2 CO2 + ACP + 1-heptadecene (rxn23512; gapfilling)
Malonyl-CoA + Long-Chain-Acyl-ACPs <=> CoA + 2 CO2 + ACP + Terminal-Olefins (rxn23514; gapfilling)
4 H+ + Malonyl-CoA + Stearoyl-[acyl-carrier protein] => CoA + 2 CO2 + ACP + 1-nonadecene (rxn23515; gapfilling)
2 NADPH + O2 + H+ + Long-Chain-Aldehydes <=> H2O + 2 NADP + Formate + Alkanes (rxn23516; gapfilling)
di-trans,poly-cis-Undecaprenyl phosphate + UDP-2,4-diacetamido-2,4,6-trideoxy-alpha-D-glucopyranose <=> UMP + N,N'-diacetylbacillosaminyl-alpha1-diphospho-di-trans,octa-cis-undecaprenol (rxn23517; gapfilling)
NAD + CoA + Long-Chain-Aldehydes <=> NADH + H+ + Fatty-Acyl-CoA (rxn23520; gapfilling)
UDP-N-acetyl-D-galactosamine + N,N'-diacetylbacillosaminyl-alpha1-diphospho-di-trans,octa-cis-undecaprenol <=> UDP + H+ + N-acetylgalactosaminyl-alpha1,3-N,N'-diacetylbacillosaminyl-alpha1-diphospho-di-trans,octa-cis-undecaprenol (rxn23524; gapfilling)
UDP-N-acetyl-D-galactosamine + N-acetylgalactosaminyl-alpha1,3-N,N'-diacetylbacillosaminyl-alpha1-diphospho-di-trans,octa-cis-undecaprenol <=> UDP + H+ + (N-acetylgalactosaminyl)2-N,N'-diacetylbacillosaminyl-diphospho-di-trans,octa-cis-undecaprenol (rxn23525; gapfilling)
H2O + Long-Chain-Aldehydes <=> Formate + H+ + Alkanes (rxn23528; gapfilling)
NADP + D-3-HYDROXYACYL-COA <=> NADPH + H+ + 3-KETOACYL-COA (rxn23529; gapfilling)
Long-Chain-Aldehydes <=> CO + Alkanes (rxn23538; gapfilling)
S-Adenosyl-L-methionine + C30 botryococcene => S-Adenosyl-homocysteine + H+ + showacene (rxn23540; gapfilling)
S-Adenosyl-L-methionine + showacene => S-Adenosyl-homocysteine + H+ + dimethylbotryococcene (rxn23541; gapfilling)
S-Adenosyl-L-methionine + Supraene => S-Adenosyl-homocysteine + H+ + monomethylsqualene (rxn23542; gapfilling)
S-Adenosyl-L-methionine + monomethylsqualene => S-Adenosyl-homocysteine + H+ + dimethylsqualene (rxn23543; gapfilling)
H2O + Heptanal => Formate + H+ + Hexane (rxn23544; gapfilling)
NADPH + O2 + H+ + (15Z)-tetracos-15-enal => H2O + NADP + CO2 + (9Z)-tricos-9-ene (rxn23546; gapfilling)
NAD + CoA + (15Z)-tetracos-15-enal <=> NADH + H+ + Nervonoyl-CoA (rxn23548; gapfilling)
NADH + H+ + Long-Chain-Aldehydes <=> NAD + Long-chain-alcohols (rxn23550; gapfilling)
H+ + Malonyl-CoA + strcoa => CoA + CO2 + 3-oxo-arachidoyl-CoA (rxn23551; gapfilling)
H+ + Malonyl-CoA + Icosanoyl-CoA => CoA + CO2 + 3-oxo-behenoyl-CoA (rxn23554; gapfilling)
H+ + Malonyl-CoA + Lignoceroyl-CoA => CoA + CO2 + 3-oxo-cerotoyl-CoA (rxn23557; gapfilling)
H+ + Malonyl-CoA + Behenoyl-CoA => CoA + CO2 + 3-oxo-lignoceroyl-CoA (rxn23559; gapfilling)
S-Adenosyl-L-methionine + dimethylbotryococcene => S-Adenosyl-homocysteine + H+ + C33 botryococcene (rxn23571; gapfilling)
S-Adenosyl-L-methionine + C33 botryococcene => S-Adenosyl-homocysteine + H+ + C34-Botryococcenes (rxn23572; gapfilling)
UDP-galactose + N,N'-diacetylbacillosaminyl-alpha1-diphospho-di-trans,octa-cis-undecaprenol <=> UDP + H+ + galactosaminyl-alpha1,3-N,N'-diacetylbacillosaminyl-alpha1-diphospho-di-trans,octa-cis-undecaprenol (rxn23573; gapfilling)
UDP-glucose + N,N'-diacetylbacillosaminyl-alpha1-diphospho-di-trans,octa-cis-undecaprenol <=> UDP + H+ + glucosaminyl-alpha1,3-N,N'-diacetylbacillosaminyl-alpha1-diphospho-di-trans,octa-cis-undecaprenol (rxn23575; gapfilling)
2-hydroxy-6-oxo-6-phenyl-2,4-hexadienoate <=> 2,6-Dioxo-6-phenylhexa-3-enoate (rxn23578; gapfilling)
H+ + Malonyl-CoA + cis-octadec-9-enoyl-coa => CoA + CO2 + 3-oxo-(11Z)-eicos-11-enoyl-CoA (rxn23579; gapfilling)
S-Adenosyl-L-methionine + tRNA-pseudouridine-54 <=> S-Adenosyl-homocysteine + H+ + tRNA-N1-methylpseudouridine-54 (rxn23585; gapfilling)
NH3 + Glyoxalate => H2O + Iminoglycine (rxn23589; gapfilling)
H2O + CPD-1108 <=> H+ + Inositol 1,4-bisphosphate + 1,2-Diacyl-sn-glycerol (rxn23591; gapfilling)
ATP + H+ + L-PHOSPHATIDATE <=> ADP + DIACYLGLYCEROL-PYROPHOSPHATE (rxn23596; gapfilling)
CO2 + NH3 + 2 H+ + protodeoxyviolaceinate => 2 2-imino-3-(indol-3-yl)propanoate (rxn23601; gapfilling)
NADPH + O2 + H+ + protodeoxyviolaceinate => H2O + NADP + protoviolaceinate (rxn23602; gapfilling)
NADPH + O2 + H+ + protoviolaceinate => H2O + NADP + violaceinate (rxn23603; gapfilling)
O2 + H+ + violaceinate => H2O + CO2 + 2-indolinone, 3-(2-(5-hydroxyindol-3-yl)-5-oxo-2-pyrrolin-4-ylidene)- (rxn23604; gapfilling)
NADPH + O2 + H+ + protodeoxyviolaceinate => H2O + NADP + deoxyviolaceinate (rxn23605; gapfilling)
O2 + H+ + deoxyviolaceinate => H2O + CO2 + deoxyviolacein (rxn23606; gapfilling)
O2 + H+ + protodeoxyviolaceinate => H2O + CO2 + prodeoxyviolacein (rxn23607; gapfilling)
O2 + H+ + protoviolaceinate => H2O + CO2 + proviolacein (rxn23608; gapfilling)
hn + Retinochromes <=> Metaretinochromes (rxn23609; gapfilling)
All-trans-retinal-RALBPs + Metaretinochromes <=> 11C-Retinal-RALBPs + Retinochromes (rxn23610; gapfilling)
3S-all-trans-3-hydroxyretinol-RBPs <=> 3S-11-cis-3-hydroxyretinol-RBPs (rxn23617; gapfilling)
NADP + 3S-11-cis-3-hydroxyretinol-RBPs <=> NADPH + H+ + 3S-11-cis-3-hydroxyretinal-RBPs (rxn23619; gapfilling)
2 NADH + 2 O2 + 2 H+ + beta-Carotene => 2 H2O + 2 NAD + Retinal + 11-cis-Retinal (rxn23621; gapfilling)
NADP + 11-cis-3-hydroxyretinol-RBPs <=> NADPH + H+ + 11-cis-3-hydroxyretinal-RBPs (rxn23626; gapfilling)
H2O + 2-oxo-3-(5-oxofuran-2-ylidene)propanoate => H+ + Maleylpyruvate (rxn23628; gapfilling)
H2O + Maleylpyruvate => Pyruvate + H+ + Fumarate (rxn23629; gapfilling)
Farnesyldiphosphate <=> PPi + (+)-iso-italicene (rxn23630; gapfilling)
5 NADPH + Acetyl-CoA + 3 H+ + 9 Malonyl-CoA + Polyketide-ACP-Proteins <=> 3 H2O + 5 NADP + 10 CoA + 9 CO2 + CPD-14356 (rxn23632; gapfilling)
O2 + CPD-14356 <=> H2O + CPD-14357 (rxn23635; gapfilling)
2 NADPH + O2 + 3 H+ + (4S)-2-acetyl-3,4,8,10,11,12-hexahydroxy-1,4-dihydrotetracen-1-one => H2O + 2 NADP + 4-demethylpremithracinone (rxn23638; gapfilling)
Acetoacetate + CPD-14357 <=> CO2 + 1-[4,5,7,10-tetrahydroxy-3-(3-oxobutanoyl)anthracen-2-yl]pentane-1,2,4-trione + Polyketide-ACP-Proteins (rxn23640; gapfilling)
H2O + p-Hydroxybenzaldehyde + NAD-P-OR-NOP <=> 2 H+ + 4-Hydroxybenzoate + NADH-P-OR-NOP (rxn23643; gapfilling)
H2O + Farnesyldiphosphate => PPi + 1-naphthalenol, decahydro-1,4a-dimethyl-7-(1-methylethenyl)-, (1S,4aS,7R,8aS)- (rxn23646; gapfilling)
2 NADP + L-Tyrosine + 2 I- <=> 2 NADPH + L-Diiodotyrosine (rxn23647; gapfilling)
2 S-Adenosyl-L-methionine + Sarcosine <=> 2 S-Adenosyl-homocysteine + 2 H+ + BET (rxn23649; gapfilling)
Farnesyldiphosphate => PPi + (+)-selina-4,11-diene (rxn23653; gapfilling)
delphinidin 3-O-(6''-O-malonyl)-beta-glucoside + 2 UDP-GLUCOSE <=> 2 UDP + 2 H+ + Ternatin C5 (rxn23654; gapfilling)

These steps belong to the pathway Other reactions. (part 24 of 37)